Pcbp4 (MGI:MGI:1890471)
GO-CAM causal activity model. Organism: Mus musculus.

Annotated activities:
- Pcbp4 has mRNA 3'-UTR binding [sequence orthology: GO_REF:0000008]
- Pcbp4 acts causally upstream of or within negative regulation of mRNA splicing, via spliceosome [mutant phenotype: PMID 23636947]
- Pcbp4 acts causally upstream of or within regulation of mRNA stability [sequence orthology: GO_REF:0000008]
- Pcbp4 acts causally upstream of or within negative regulation of DNA damage response, signal transduction by p53 class mediator [mutant phenotype: PMID 20817677]